otud4 (ZFIN:ZDB-GENE-030131-5338)
GO-CAM causal activity model. Organism: Danio rerio.

Annotated activities:
- otud4 acts causally upstream of or within cerebellum development [genetic interaction: PMID 23656588]
- otud4 acts causally upstream of or within camera-type eye development [mutant phenotype: PMID 23656588]
- otud4 acts causally upstream of or within dorsal/ventral pattern formation [genetic interaction: PMID 23665588]